Relations of Homo sapiens MRO in Comparative Toxicogenomics Database, through Pathway Commons
This database curates links between chemicals and genes. Its gene-to-gene pairs are inferred by rule, often only because both genes are linked to the same chemical, so the cited papers may not show a direct effect.

MRO has its expression controlled by NOG [PMID 27188386].
MRO is affected by Delta(9)-tetrahydrocannabinol [PMID 29691375]; aldehyde [PMID 25014914]; benzo[a]pyrene [PMID 27901495]; butanal [PMID 26079696]; cyclosporin A [PMID 20106945]; dorsomorphin [PMID 27188386]; levonorgestrel [PMID 19074003]; paracetamol [PMID 29067470]; pentanal [PMID 26079696]; perfluorooctanoic acid [PMID 36326898]; propanal [PMID 26079696]; sulforaphane [PMID 31838189]; tebuconazole [PMID 30458266]; testosterone undecanoate [PMID 19074003]; triclosan [PMID 30510588]; valproic acid [PMID 23179753, 24383497, 25192806, 25979313, 26272509, 27188386 and 1 more].